MNXR151704: 2-hydroxy-6-oxohepta-2,4-dienoate hydrolase

Reaction: (2Z,4E)-2-hydroxy-6-oxohepta-2,4-dienoate + H2O = (2Z)-2-hydroxypenta-2,4-dienoate + H(+) + acetate
Mass and charge balanced.
Compounds:
- (2Z,4E)-2-hydroxy-6-oxohepta-2,4-dienoate (MNXM1363900; chebi:144490), C7H7O4, charge -1, SMILES CC(=O)/C=C/C=C(\O)C(=O)[O-]
- H2O (WATER; mnx:WATER), H2O, charge 0, SMILES [H]O[H]
- (2Z)-2-hydroxypenta-2,4-dienoate (MNXM1364412; chebi:67152), C5H5O3, charge -1, SMILES C=C/C=C(\O)C(=O)[O-]
- H(+) (MNXM1; mnx:PROTON), H, charge 1, SMILES [H+]
- acetate (MNXM26; chebi:30089), C2H3O2, charge -1, SMILES CC(=O)[O-]
EC numbers: 3.7.1.25 (2-hydroxy-6-oxohepta-2,4-dienoate hydrolase)

The same reaction in each source database:
- MetaCyc 2-OH-6-OXOHEPTA-2-4-DIENOATE-HYDR-RXN: (2Z,4E)-2-hydroxy-6-oxohepta-2,4-dienoate + H2O => (2Z)-2-hydroxypenta-2,4-dienoate + H+ + acetate
- Rhea 59220: (2Z,4E)-2-hydroxy-6-oxohepta-2,4-dienoate + H2O = (2Z)-2-hydroxypenta-2,4-dienoate + acetate + H(+)
